Atp13a2: innate immunity interactions
Curated in InnateDB. Organism: Mus musculus.

Complex of 291 interactors (physical association; G3bp1 rna, Mug1 rna, Sepsecs rna, Kif24 rna, Rtn3 rna, Tmem210 rna, Bpifb5 rna, Bcas1 rna, Mamld1 rna, 4933411K16Rik rna, Mfge8 rna, Tead3 rna, Cope rna, P4htm rna, Dnttip1 rna, Rab11fip2 rna, Dnajc10 rna, Src rna, Fbxo28 rna, Fstl4 rna, Mrpl15 rna, Zc3h10 rna, Mob3b rna, Mt4 rna, Bdkrb1 rna, Hmox1 rna, 6030452D12Rik rna, Ubr3 rna, Ikbke rna, Ctnna1 rna, Dcaf7 rna, Kndc1 rna, Camk1g rna, Dcaf5 rna, Hira rna, Ranbp2 rna, Kpnb1 rna, Mink1 rna, BC025446 rna, 1700019G17Rik rna, Ddx17 rna, Taar9 rna, Pgf rna, Mapk8ip2 rna, Rps2 rna, Slc25a4 rna, Chid1 rna, Slc25a1 rna, Pycrl rna, Tmprss3 rna, Gm6460 rna, Draxin rna, Tnxb rna, Fus rna, Rangap1 rna, Stk17b rna, Gtpbp6 rna, Fgfr4 rna, Miox rna, 2310061C15Rik rna, Tnrc6c rna, Nlrc5 rna, Epn1 rna, Dlst rna, Neu1 rna, Asb13 rna, Rere rna, Luc7l2 rna, Srsf1 rna, Ccnc rna, Ebf4 rna, Chd4 rna, Mknk2 rna, Hadh rna, Scarf2 rna, 2310036O22Rik rna, Acsf2 rna, Cxcr4 rna, Ddi2 rna, Mtch2 rna, Zfp692 rna, Ifngr2 rna, March6 rna, Rundc3a rna, Snhg3 rna, Kpna2 rna, Sox15 rna, BC005537 rna, Hdac10 rna, Pcsk7 rna, Npm3 rna, Pfkl rna, Gabarap rna, Serpina10 rna, Ddx51 rna, Sdk2 rna, Csnk1g2 rna, Pi4ka rna, Rnf115 rna, Sumo3 rna, Gnpat rna, Masp2 rna, Tbrg4 rna, Vamp2 rna, Sdf2l1 rna, Alg9 rna, Cth rna, Parvg rna, Tssk5 rna, Sh3rf1 rna, Zranb2 rna, Sec24c rna, Recql5 rna, Psmd6 rna, Parl rna, Rsl24d1 rna, Rnf5 rna, Mdn1 rna, Rab4b rna, Rexo1 rna, Thumpd3 rna, Atp13a2 rna, Pou2af1 rna, Timm23 rna, Chd3 rna, Tmbim6 rna, Ifrd2 rna, Srsf5 rna, Gnas rna, Smg5 rna, Hnrnpab rna, Mal rna, Pex19 rna, Srpr rna, Rnf4 rna, Olfr1163 rna, Traf2 rna, Bap1 rna, Aspa rna, Shisa5 rna, Acaca rna, Ddx50 rna, Olfr684 rna, Rbx1 rna, Coq6 rna, Dtnb rna, Eif4g1 rna, Morc2a rna, Opn5 rna, Anapc2 rna, Lrrc33 rna, Rabggtb rna, Pdia6 rna, Tcf3 rna, Glt8d1 rna, Wdr61 rna, Inhbb rna, Adnp2 rna, Ilf3 rna, Ubp1 rna, Ranbp3 rna, R3hdm1 rna, Mcm7 rna, Xrn2 rna, Hiat1 rna, Mcm4 rna, Pa2g4 rna, P2rx4 rna, Dand5 rna, Slc29a1 rna, Elovl1 rna, Ccna2 rna, Rbm38 rna, Dtymk rna, Appbp2 rna, ORF61 rna, Mef2d rna, Mkrn1 rna, Tkt rna, Ddx49 rna, Dgkz rna, Amy1 rna, Nat10 rna, Ankzf1 rna, Cabin1 rna, Ptp4a2 rna, Lactb2 rna, Pml rna, Imp3 rna, Polr2d rna, Bst2 rna, Emd rna, 2010204K13Rik rna, D4Wsu53e rna, Lrrc71 rna, Rcl1 rna, Arhgap23 rna, Ahcy rna, Bhlhe40 rna, Cyb5r1 rna, Bag3 rna, Ivns1abp rna, Lphn1 rna, Ak2 rna, Spcs3 rna, Tug1 rna, Nedd8 rna, B4galt1 rna, Pitpnm2 rna, 2410001C21Rik rna, Actc1 rna, Rasal1 rna, Rnf123 rna, TDPOZ1 rna, 1300001I01Rik rna, Xrcc6bp1 rna, Rer1 rna, Cyb5b rna, Pcnp rna, Stmn1 rna, Nup62 rna, Gna11 rna, Ncapd2 rna, Dpp7 rna, Vipas39 rna, Arfgap1 rna, Cd72 rna, Mll2 rna, Klhdc2 rna, Mll3 rna, Rmnd1 rna, 2810008D09Rik rna, Wdr77 rna, Slc35c2 rna, Tlk2 rna, Pdcd6 rna, Irf3 rna, Rgl2 rna, Rrnad1 rna, Clk1 rna, BC005624 rna, Zcchc17 rna, Fermt3 rna, Dync1li1 rna, Ing4 rna, Ace rna, Mettl22 rna, Tef rna, Dnaja3 rna, Pafah1b3 rna, Pdcd11 rna, Atp2a1 rna, Sall1 rna, Ctsa rna, Atg4d rna, Rbm6 rna, Slc25a12 rna, Psmb7 rna, Dctn2 rna, Ino80 rna, Chtop rna, Fbxl3 rna, Bmi1 rna, Csnk1d rna, Arl1 rna, Clcn4-2 rna, Tuba3a rna, Oxct1 rna, Trim25 rna, Tbc1d23 rna, Pnp rna, Mbtd1 rna, Trim11 rna, Akt3 rna, Kif1c rna, Prpsap1 rna, Smap2 rna, Larp1 rna, Olfr456 rna, Supt4h1 rna, Spata2 rna, Uhrf1bp1l rna, Sae1 rna). rna immunoprecipitation, B cell, spleen, PMID 23553835